bmpr1ba (ZFIN:ZDB-GENE-991208-8)
GO-CAM causal activity model. Organism: Danio rerio.

Annotated activities:
- bmpr1ba acts causally upstream of or within dorsal/ventral pattern formation [genetic interaction: PMID 19377468]
- bmpr1ba acts causally upstream of or within BMP signaling pathway [genetic interaction: PMID 19377468]
- bmpr1ba acts causally upstream of or within determination of dorsal identity [mutant phenotype: PMID 11222140]